Organism: Homo sapiens

Regulation collected from pathway and interaction resources:
AR (Androgen receptor) induces transcription of [this gene product] [ExTRI, HOCOMOCO, IntAct, NTNU.Curated, TRRUST, DoRothEA confidence A; PMID 18302198]
CDX2 (Homeobox protein CDX-2) induces transcription of [this gene product] [ARACNe-GTEx, TRRUST, DoRothEA confidence D; PMID 20070244]
ESR1 (Estrogen receptor) induces transcription of [this gene product] [IntAct, TRRUST, DoRothEA confidence A; PMID 19487245]
FOSB+JUN complex induces transcription of [this gene product] [DoRothEA-A, ExTRI, HTRI, TRRUST; PMID 19487245]
FOSB+JUNB complex induces transcription of [this gene product] [DoRothEA-A, ExTRI, HTRI, TRRUST; PMID 19487245]
FOSB+JUND complex induces transcription of [this gene product] [DoRothEA-A, ExTRI, HTRI, TRRUST; PMID 19487245]
FOSL1+JUN complex induces transcription of [this gene product] [DoRothEA-A, ExTRI, HTRI, TRRUST; PMID 19487245]
FOSL1+JUNB complex induces transcription of [this gene product] [DoRothEA-A, ExTRI, HTRI, TRRUST; PMID 19487245]
FOSL1+JUND complex induces transcription of [this gene product] [DoRothEA-A, ExTRI, HTRI, TRRUST; PMID 19487245]
FOSL2 (Fos-related antigen 2) induces transcription of [this gene product] [DoRothEA-A, HTRI, HTRIdb, IntAct, TRRUST, DoRothEA confidence A; PMID 19487245]
FOSL2+JUN complex induces transcription of [this gene product] [DoRothEA-A, ExTRI, HTRI, TRRUST; PMID 19487245]
FOSL2+JUNB complex induces transcription of [this gene product] [DoRothEA-A, ExTRI, HTRI, TRRUST; PMID 19487245]
FOSL2+JUND complex induces transcription of [this gene product] [DoRothEA-A, ExTRI, HTRI, TRRUST; PMID 19487245]
FOS+JUN complex induces transcription of [this gene product] [DoRothEA-A, ExTRI, HTRI, TRRUST; PMID 19487245]
FOS+JUNB complex induces transcription of [this gene product] [DoRothEA-A, ExTRI, HTRI, TRRUST; PMID 19487245]
FOS+JUND complex induces transcription of [this gene product] [DoRothEA-A, ExTRI, HTRI, TRRUST; PMID 19487245]
FOXA1 (Hepatocyte nuclear factor 3-alpha) induces transcription of [this gene product] [DoRothEA-A, ExTRI, GEREDB, HTRI, HTRIdb, NTNU.Curated, PAZAR, TRRUST, DoRothEA confidence A; PMID 20736324]
HNF1A (Hepatocyte nuclear factor 1-alpha) induces transcription of [this gene product] [ExTRI, NTNU.Curated; PMID 12065766]
JUN complex induces transcription of [this gene product] [DoRothEA-A, ExTRI, HTRI, TRRUST; PMID 19487245]
JUN (Transcription factor Jun) induces transcription of [this gene product] [DoRothEA-A, HOCOMOCO, HTRI, HTRIdb, IntAct, JASPAR, TRRUST, DoRothEA confidence A; PMID 19487245]
JUNB complex induces transcription of [this gene product] [DoRothEA-A, ExTRI, HTRI, TRRUST; PMID 19487245]
JUNB+JUND complex induces transcription of [this gene product] [DoRothEA-A, ExTRI, HTRI, TRRUST; PMID 19487245]
JUND complex induces transcription of [this gene product] [DoRothEA-A, ExTRI, HTRI, TRRUST; PMID 19487245]
JUN+JUNB complex induces transcription of [this gene product] [DoRothEA-A, ExTRI, HTRI, TRRUST; PMID 19487245]
JUN+JUND complex induces transcription of [this gene product] [DoRothEA-A, ExTRI, HTRI, TRRUST; PMID 19487245]
SP1 (Transcription factor Sp1) induces transcription of [this gene product] [TRRUST, DoRothEA confidence D; PMID 20070244]
hsa-miR-125b targets the mRNA of [this gene product] [miRecords; PMID 18056640]

Intercellular roles and location: intracellular, transmembrane, transmembrane predicted

Target: UGT2B15
Identifier: P54855
Protein name: UDP-glucuronosyltransferase 2B15